Secretory pathway of Hh ( Hedgehog signaling pathway )

Organism: Homo sapiens
Source: INOH (Pathway Commons 12) MI0026176

PMID: 16041759, 18239057, 12208857

Steps in order:

Step 1. Hedgehog cleavage and lipidation
Inputs: Hh
Outputs: Hh-C {fragment} + Hh-N {cholesterol modified, fragment}
Location: endoplasmic reticulum
Catalysed by: Hh
Where:
  Hh: family of Homo sapiens DHH, SHH, IHH; Drosophila melanogaster hh
  Hh-C: family of Homo sapiens DHH, SHH, IHH; Drosophila melanogaster hh
  Hh-N: family of Homo sapiens DHH, SHH, IHH; Drosophila melanogaster hh
PMID: 18239057, 12208857, 11731473, 11729305, 16596340, 18794343, 8824192, 17182898, 7985023
Followed by: step 2

Step 2. Palmitoylation
Inputs: Hh-N {cholesterol modified, fragment}
Outputs: Hh-Np {palmitoylated, cholesterol modified, fragment}
Location: endoplasmic reticulum
Catalysed by: Ski/HHAT [endoplasmic reticulum(membrane)]
Where:
  Hh-Np: family of Homo sapiens DHH, SHH, IHH; Drosophila melanogaster hh
  Ski/HHAT: family of Homo sapiens HHAT; Drosophila melanogaster rasp
PMID: 18239057, 11731473, 11729305, 16596340, 9593755, 18534984, 11486055, 17182898, 12208857, 18794343
Followed by: step 3

Step 3. Translocation
Inputs: Hh-Np {palmitoylated, cholesterol modified, fragment} [endoplasmic reticulum]
Outputs: Hh-Np {palmitoylated, cholesterol modified, fragment} [extracellular]
Regulated by: Disp [plasma membrane (integral to plasma membrane)]
Where:
  Disp: family of Drosophila melanogaster disp
PMID: 10619433, 15205520, 12208857, 12372258, 16596340, 18794343, 12372301, 16041759, 17182898, 18239057, 12421714

Genes (4): DHH, HHAT, IHH, SHH
Drosophila melanogaster genes: disp, hh, rasp